Pathway figure: 5-methylcytidine and N7-methylguanosine in miRNA biogenesis and function(A) This schematic representation illustrates the impact of 5-methylcytidine (m5C) modification on miRNA processing,38 stability, and gene-silencing activity
Paper: MicroRNA chemical modifications in post-transcriptional gene silencing and human diseases. Amin Alaei, et al. Mol Ther Nucleic Acids. 2025 Dec 09;36(4). PMC12744855, F4
Possible Homo sapiens genes, matched automatically to the figure's text: NSUN2, METTL1, WDR4, YBX1, DGCR8, DROSHA

Caption: 5-methylcytidine and N7-methylguanosine in miRNA biogenesis and function(A) This schematic representation illustrates the impact of 5-methylcytidine (m5C) modification on miRNA processing,38 stability, and gene-silencing activity. NSUN2, an RNA methyltransferase, catalyzes the methylation of cytidine residues, introducing the m5C modification in mature miRNAs. This modification enhances miRNA stability and facilitates its loading into the RISC, where it interacts with the AGO protein. NSUN2-mediated methylation promotes the recruitment of YBX1, which in turn inhibits mature miRNA gene-silencing function. This modification disrupts the pairing of miRNA and mRNA, leading to impaired gene silencing. (B) The figure underscores the regulatory role of N7-methylguanosine (m7G), a post-transcriptional modification that influences miRNA processing, stability, and functionality.72 The pathway initiates in the nucleus, where RNA Pol II transcribes the miRNA gene, generating pri-miRNA. m7G modification occurs at G-rich sites within pri-miRNAs, catalyzed by METTL1 and WDR4. This modification destabilizes G-quadruplex structures, enhancing miRNA processing and maturation. The m7G modification, catalyzed by the METTL1/WDR4 complex, plays a critical role in miRNA regulation through multiple mechanisms, including destabilization of G-quadruplex structures, facilitating pri-miRNA recognition and efficient processing by Drosha and DGCR8, and enhancement of miRNA stability and functionality, ensuring effective incorporation into the RISC and robust gene-silencing activity, which highlight the functional significance of m7G modifications in modulating miRNA biogenesis and post-transcriptional gene regulation. m5C, 5-methylcytidine; NSUN2, NOP2/Sun RNA methyltransferase family member 2; YBX1, Y-box binding protein 1; m7G, N7-methylguanosine; RNA Pol II, RNA polymerase II; DGCR8, DiGeorge syndrome critical region 8; XPO5, exportin 5; TRBP, TAR RNA-binding protein; AGO, Argonaute; RISC, RNA-induced silencing complex; METTL1, methyltransferase-like 1; WDR4, WD repeat domain 4
